TNFRSF10A-AS1 (Homo sapiens): relations recorded in Comparative Toxicogenomics Database
This database curates links between chemicals and genes. Its gene-to-gene pairs are inferred by rule, often only because both genes are linked to the same chemical, so the cited papers may not show a direct effect.

TNFRSF10A-AS1 controls expression of TNFRSF10A [PMID 33656867].
TNFRSF10A-AS1 is affected by hydroxyl [PMID 33656867]; ozone [PMID 33656867]; sodium arsenite [PMID 34032870].